# Mexiletine Action Pathway (SMP0000329, PW000382)

Organism: Homo sapiens
Category: Metabolite Pathway / Drug Action

## Description
This pathway illustrates the mexiletine targets involved in antiarrhythmic therapy. Contractile activity of cardiac myocytes is elicited via action potentials mediated by a number of ion channel proteins. During rest, or diastole, cells maintain a negative membrane potential; i.e. the inside the cell is negatively charged relative to the cells’ extracellular environment. Membrane ion pumps, such as the sodium-potassium ATPase and sodium-calcium exchanger (NCX), maintain low intracellular sodium (5 mM) and calcium (100 nM) concentrations and high intracellular potassium (140 mM) concentrations. Conversely, extracellular concentrations of sodium (140 mM) and calcium (1.8 mM) are relatively high and extracellular potassium concentrations are low (5 mM). At rest, the cardiac cell membrane is impermeable to sodium and calcium ions, but is permeable to potassium ions via inward rectifier potassium channels (I-K1), which allow an outward flow of potassium ions down their concentration gradient. The positive outflow of potassium ions aids in maintaining the negative intracellular electric potential. When cells reach a critical threshold potential, voltage-gated sodium channels (I-Na) open and the rapid influx of positive sodium ions into the cell occurs as the ions travel down their electrochemical gradient. This is known as the rapid depolarization or upstroke phase of the cardiac action potential. Sodium channels then close and rapidly activated potassium channels such as the voltage-gated transient outward delayed rectifying potassium channel (I-Kto) and the voltage-gated ultra rapid delayed rectifying potassium channel (I-Kur) open. These events make up the early repolarization phase during which potassium ions flow out of the cell and sodium ions are continually pumped out. During the next phase, known as the plateau phase, calcium L-type channels (I-CaL) open and the resulting influx of calcium ions roughly balances the outward flow of potassium channels. During the final repolarization phase, the voltage-gated rapid (I-Kr) and slow (I-Ks) delayed rectifying potassium channels open increasing the outflow of potassium ions and repolarizing the cell. The extra sodium and calcium ions that entered the cell during the action potential are extruded via sodium-potassium ATPases and NCX and intra- and extracellular ion concentrations are restored. In specialized pacemaker cells, gradual depolarization to threshold occurs via funny channels (I-f). Mexiletine is a Class 1B antiarrhythmic drug with electrophysiological effects similar to lidocaine and tocainide. Mexiletine preferentially binds to voltage-gated sodium channels in their inactive state inhibiting the sodium current (I-Na) responsible for the rapid depolarization phase of the cardiac myocyte action potential. Inhibition of I-Na increases the cells’ threshold of excitability. The membrane-stabilizing effects of mexiletine causes a slight decrease in the action potential duraction. Mexiletine was developed as an alternative to lidocaine, which is subject to rapid hepatic metabolism and has a short half-life of only 15 – 30 minutes. Mexiletine is subject to less first pass metabolism compared to lidocaine and can be administered as chronic oral therapy. Mexiletine may be used to treat ventricular arrhythmias.

## Reactions
1. Transport: 3 Sodium [Extracellular Space] + Calcium [Cytosol] => Calcium [Extracellular Space] + 3 Sodium [Cytosol]; transporter: Sodium/calcium exchanger 1 (SLC8A1)
2. Transport: Potassium [Cytosol] => Potassium [Extracellular Space]; transporter: Potassium channel subfamily K member 1 (KCNK1), ATP-sensitive inward rectifier potassium channel (IKATP) (KCNJ8, ABCC8, KCNJ11, ABCC9), Voltage-gated rapid delayed rectifying potassium channel (IKr) (KCNE2, KCNH2, ALG10B), Inward rectifier potassium channel (IK1) (KCNJ2, KCNJ4), Voltage-gated slow delayed rectifying potassium channel (IK5) (KCNQ1, KCNE1), Voltage-gated ultra rapid delayed rectifying potassium channel (DLG1, KCNA5), Voltage-gated rapidly activating transient outward delayed rectifying potassium channel (IKto) (KCNIP2, KCND3), Acetylcholine-activated potassium channel (IKACh) (KCNJ5, KCNJ3)
3. Transport: Sodium [Extracellular Space] + Potassium [Cytosol] => Sodium [Cytosol] + Potassium [Extracellular Space]; transporter: Potassium/sodium hyperpolarization-activated cyclic nucleotide-gated channel 4 (HCN4)
4. Transport: 3 Sodium [Cytosol] + 2 Potassium [Extracellular Space] => 3 Sodium [Extracellular Space] + 2 Potassium [Cytosol]; transporter: Sodium/potassium ATPase (ATP1B2, ATP1A1, ATP1B1, FXYD2, ATP1A4, ATP1A2, ATP1B3, ATP1A3)
5. Transport: Sodium [Extracellular Space] => Sodium [Cytosol]; transporter: Voltage-gated sodium channel (INa) (SCN5A, SNTB1, SNTB2, SNTA1)
6. Transport: Calcium [Extracellular Space] => Calcium [Cytosol]; transporter: Voltage-gated T-type calcium channel (ICaT) (CACNA1G, CACNA1H), Voltage-depenent L-type calcium channel (CACNA2D2, CACNB1, CACNA1C)
7. Transport: Calcium [Cytosol] => Calcium [sarcoplasmic reticulum]; transporter: Ryanodine receptor 2 (RYR2)
8. Adenosine triphosphate [Cardiomyocyte, Cytosol] + Water [Cardiomyocyte, Cytosol] + Calcium [Cardiomyocyte, Cytosol] => Adenosine diphosphate [Cardiomyocyte, Cytosol] + Phosphate [Cardiomyocyte, Cytosol] + Calcium [Cardiomyocyte, sarcoplasmic reticulum]; enzyme: Sarcoplasmic/endoplasmic reticulum calcium ATPase 2 (ATP2A2) in sarcoplasmic reticulum; EC 3.6.3.8
9. Troponin + Calcium => Calcium_Troponin; in Cytoplasm

## Regulation
Activation (+): cAMP-dependent protein kinase catalytic subunit alpha (PRKACA) [Cytosol]; cAMP-dependent protein kinase type I-alpha regulatory subunit (PRKAR1A) [Cytosol]; G-protein signalling cascade; Beta-1 adrenergic receptor (ADRB1) [Cell Membrane]
Activation (+): cAMP-dependent protein kinase catalytic subunit alpha (PRKACA) [Cytosol]; cAMP-dependent protein kinase catalytic subunit alpha activates Voltage-depenent L-type calcium channel; Voltage-depenent L-type calcium channel (CACNA2D2, CACNA1C, CACNB1) [Cell Membrane]
Activation (+): cAMP-dependent protein kinase catalytic subunit alpha (PRKACA) [Cytosol]; cAMP-dependent protein kinase catalytic subunit alpha activates Ryanodine receptor 2; Ryanodine receptor 2 (RYR2) [sarcoplasmic reticulum]
Activation (+): Calcium [Cytosol]; Calcium activates Ryanodine receptor 2; Ryanodine receptor 2 (RYR2) [sarcoplasmic reticulum]
Activation (+): G-protein signalling cascade; Muscarinic acetylcholine receptor M2 (CHRM2) [Cell Membrane]; Acetylcholine-activated potassium channel (IKACh) (KCNJ5, KCNJ3)
Inhibition (-): Cardiac phospholamban inhibits Sarcoplasmic/endoplasmic reticulum calcium ATPase 2; Sarcoplasmic/endoplasmic reticulum calcium ATPase 2 (ATP2A2); Cardiac phospholamban (PLN) [sarcoplasmic reticulum]
[Calcium:Troponin] activates (+) Tropomyosin (TPM1, TPM2)
Inhibition (-): Mexiletine inhibition of Voltage-gated sodium channel (INa); Mexiletine [Extracellular Space]; Voltage-gated sodium channel (INa) (SNTA1, SNTB2, SCN5A, SNTB1) [Cell Membrane]

## Linked pathways
Muscle Contraction via Tropomyosin; Mexiletine inhibition of Voltage-gated sodium channel (INa); G-protein signalling cascade; Cardiac phospholamban inhibits Sarcoplasmic/endoplasmic reticulum calcium ATPase 2; cAMP-dependent protein kinase catalytic subunit alpha activates Voltage-depenent L-type calcium channel; cAMP-dependent protein kinase catalytic subunit alpha activates Ryanodine receptor 2; Calcium activates Ryanodine receptor 2

## Proteins
Sodium/potassium-transporting ATPase subunit alpha-3 (ATP1A3, P13637); Ryanodine receptor 2 (RYR2, Q92736); ATP-binding cassette sub-family C member 8 (ABCC8, Q09428); Sodium channel protein type 5 subunit alpha (SCN5A, Q14524); ATPase, (Na+)/K+ transporting, beta 4 polypeptide (B7ZKV8); Sodium/potassium-transporting ATPase subunit gamma (FXYD2, P54710); Beta-1-syntrophin (SNTB1, Q13884); Troponin; ATP-binding cassette sub-family C member 9 (ABCC9, O60706); Sodium/potassium-transporting ATPase subunit beta-3 (ATP1B3, P54709); Potassium voltage-gated channel subfamily A member 5 (KCNA5, P22460); Disks large homolog 1 (DLG1, Q12959); Sarcoplasmic/endoplasmic reticulum calcium ATPase 2 (ATP2A2, P16615); Sodium/calcium exchanger 1 (SLC8A1, P32418); Inward rectifier potassium channel 2 (KCNJ2, P63252); Muscarinic acetylcholine receptor M2 (CHRM2, P08172); cAMP-dependent protein kinase catalytic subunit alpha (PRKACA, P17612); Sodium/potassium-transporting ATPase subunit beta-1 (ATP1B1, P05026); Sodium/potassium-transporting ATPase subunit beta-2 (ATP1B2, P14415); Voltage-dependent L-type calcium channel subunit alpha-1C (CACNA1C, Q13936); Potassium voltage-gated channel subfamily H member 2 (KCNH2, Q12809); Beta-2-syntrophin (SNTB2, Q13425); Alpha-1-syntrophin (SNTA1, Q13424); Potassium voltage-gated channel subfamily KQT member 1 (KCNQ1, P51787); Sodium/potassium-transporting ATPase subunit alpha-4 (ATP1A4, Q13733); Cardiac phospholamban (PLN, P26678); Potassium/sodium hyperpolarization-activated cyclic nucleotide-gated channel 4 (HCN4, Q9Y3Q4); Sodium/potassium-transporting ATPase subunit alpha-1 (ATP1A1, P05023); Voltage-dependent calcium channel subunit alpha-2/delta-2 (CACNA2D2, Q9NY47); Voltage-dependent T-type calcium channel subunit alpha-1G (CACNA1G, O43497); ATP-sensitive inward rectifier potassium channel 11 (KCNJ11, Q14654); Voltage-dependent T-type calcium channel subunit alpha-1H (CACNA1H, O95180); Voltage-dependent L-type calcium channel subunit beta-1 (CACNB1, Q02641); Beta-1 adrenergic receptor (ADRB1, P08588); cAMP-dependent protein kinase type I-alpha regulatory subunit (PRKAR1A, P10644); Potassium voltage-gated channel subfamily E member 1 (KCNE1, P15382); Kv channel-interacting protein 2 (KCNIP2, Q9NS61); Potassium voltage-gated channel subfamily E member 2 (KCNE2, Q9Y6J6); G protein-activated inward rectifier potassium channel 1 (KCNJ3, P48549); G protein-activated inward rectifier potassium channel 4 (KCNJ5, P48544); Inward rectifier potassium channel 4 (KCNJ4, P48050); Potassium voltage-gated channel subfamily D member 3 (KCND3, Q9UK17); Potassium channel subfamily K member 1 (KCNK1, O00180); Sodium/potassium-transporting ATPase subunit alpha-2 (ATP1A2, P50993); ATP-sensitive inward rectifier potassium channel 8 (KCNJ8, Q15842); Putative Dol-P-Glc:Glc(2)Man(9)GlcNAc(2)-PP-Dol alpha-1,2-glucosyltransferase (ALG10B, Q5I7T1); Tropomyosin beta chain (TPM2, P07951); Tropomyosin alpha-1 chain (TPM1, P09493)

## Metabolites
Adenosine diphosphate; Adenosine triphosphate; Calcium; Mexiletine; Phosphate; Potassium; Sodium; Water

## References
PMID 17139288, PMID 12358675, PMID 12454206, PMID 19376164, PMID 8576247, PMID 11043403, PMID 15489334, PMID 8183929